MNXR164303: protein O-mannose beta-1,4-N-acetylglucosaminyltransferase

Reaction: UDP + H(+) + a 3-O-[N-acetyl-beta-D-glucosaminyl-(1->4)-alpha-D-mannosyl)]-(Ser/Thr)-[protein] = UDP-N-acetyl-alpha-D-glucosamine + a 3-O-(alpha-D-mannosyl)-(Ser/Thr)-[protein]
Mass and charge balanced.
Compounds:
- UDP (MNXM1102128; chebi:58223), C9H11N2O12P2, charge -3, SMILES O=C1C=CN([C@@H]2O[C@H](COP(=O)([O-])OP(=O)([O-])[O-])[C@@H](O)[C@H]2O)C(=O)N1
- H(+) (MNXM1; mnx:PROTON), H, charge 1, SMILES [H+]
- a 3-O-[N-acetyl-beta-D-glucosaminyl-(1->4)-alpha-D-mannosyl)]-(Ser/Thr)-[protein] (MNXM744097; metacycM:bGlucNAc-14-Man-R), C17H27N2O12*3, charge 0, SMILES [*]N[C@H](C([*])=O)[C@H]([*])O[C@H]1O[C@H](CO)[C@@H](O[C@@H]2O[C@H](CO)[C@@H](O)[C@H](O)[C@H]2NC(C)=O)[C@H](O)[C@@H]1O
- UDP-N-acetyl-alpha-D-glucosamine (MNXM1104529; chebi:57705), C17H25N3O17P2, charge -2, SMILES CC(=O)N[C@H]1[C@@H](OP(=O)([O-])OP(=O)([O-])OC[C@H]2O[C@@H](N3C=CC(=O)NC3=O)[C@H](O)[C@@H]2O)O[C@H](CO)[C@@H](O)[C@@H]1O
- a 3-O-(alpha-D-mannosyl)-(Ser/Thr)-[protein] (MNXM166772; metacycM:O-D-MANNOSYL-PROTEIN), C9H14NO7*3, charge 0, SMILES [*]N[C@H](C([*])=O)C([*])O[C@H]1O[C@H](CO)[C@@H](O)[C@H](O)[C@@H]1O
EC numbers: 2.4.1.312 (protein O-mannose beta-1,4-N-acetylglucosaminyltransferase)

The same reaction in each source database:
- MetaCyc RXN-19399: UDP-N-acetyl-alpha-D-glucosamine + a 3-O-(alpha-D-mannosyl)-(Ser/Thr)-[protein] => a 3-O-[N-acetyl-beta-D-glucosaminyl-(1->4)-alpha-D-mannosyl)]-(Ser/Thr)-[protein] + UDP + H+
